A KEGG ortholog group

[Functional classification]
KEGG Orthology (KO) > Not Included in Pathway or Brite > Poorly characterized > Function unknown

Name of this ortholog: uncharacterized protein
KEGG ortholog K07005

[Cross-references]
COG: COG3467
